mmu-miR-200c-5p
Mus musculus, miRTarBase

Content: experimentally tested microRNA to target interactions; genes are those of the organism named

Repressed targets with strong evidence (1):
- Sdc2 (syndecan 2): Luciferase reporter assay; PMID 28045967
